rubimaillin
Homo sapiens, Comparative Toxicogenomics Database, MeSH C046245

Rubimaillin results in decreased expression of protein:
- ABCB1, PTGS2, RELA (PMID 23466342)
- CCNA2, CDK2 (PMID 35007525)

Rubimaillin results in increased phosphorylation of protein:
- ACACA, GSK3B, NFKBIA, STK11 (PMID 23466342)
- H2AX (PMID 35007525)

Rubimaillin results in increased activity of protein:
- CASP12, CASP3, CASP7, CASP8, CASP9 (PMID 19716835)

Rubimaillin results in decreased expression of mRNA:
- ABCB1, CREB1, PTGS2 (PMID 23466342)

Rubimaillin results in decreased phosphorylation of protein:
- AKT1, CREB1 (PMID 23466342)

Rubimaillin results in increased cleavage of protein:
- BID, CFLAR (PMID 19716835)

Rubimaillin results in increased degradation of protein:
- PARP1 (PMID 19716835)

Interactions in context:
- dorsomorphin inhibits the reaction [rubimaillin results in decreased expression of ABCB1 mRNA] (PMID 23466342)
- rubimaillin inhibits the reaction [RELA protein results in increased expression of ABCB1 protein] (PMID 23466342)
- dorsomorphin inhibits the reaction [rubimaillin results in decreased phosphorylation of AKT1 protein] (PMID 23466342)
- BCL2L1 protein inhibits the reaction [rubimaillin results in increased activity of CASP12 protein] (PMID 19716835)
- BCL2L1 protein inhibits the reaction [rubimaillin results in increased activity of CASP3 protein] (PMID 19716835)
- BCL2L1 protein inhibits the reaction [rubimaillin results in increased activity of CASP7 protein] (PMID 19716835)
- BCL2L1 protein inhibits the reaction [rubimaillin results in increased activity of CASP8 protein] (PMID 19716835)
- BCL2L1 protein inhibits the reaction [rubimaillin results in increased activity of CASP9 protein] (PMID 19716835)
- BCL2L1 protein inhibits the reaction [rubimaillin results in increased cleavage of BID protein] (PMID 19716835)
- BCL2L1 protein inhibits the reaction [rubimaillin results in increased cleavage of CFLAR protein] (PMID 19716835)
- BCL2L1 protein inhibits the reaction [rubimaillin results in increased degradation of PARP1 protein] (PMID 19716835)
- benzyloxycarbonyl-leucyl-glutamyl-histidyl-aspartic acid fluoromethyl ketone inhibits the reaction [rubimaillin results in increased cleavage of BID protein] (PMID 19716835)
- benzyloxycarbonyl-leucyl-glutamyl-histidyl-aspartic acid fluoromethyl ketone affects the reaction [rubimaillin results in increased activity of CASP3 protein] (PMID 19716835)
- benzyloxycarbonyl-leucyl-glutamyl-histidyl-aspartic acid fluoromethyl ketone inhibits the reaction [rubimaillin results in increased activity of CASP7 protein] (PMID 19716835)
- benzyloxycarbonyl-leucyl-glutamyl-histidyl-aspartic acid fluoromethyl ketone inhibits the reaction [rubimaillin results in increased activity of CASP8 protein] (PMID 19716835)
- benzyloxycarbonyl-leucyl-glutamyl-histidyl-aspartic acid fluoromethyl ketone affects the reaction [rubimaillin results in increased activity of CASP9 protein] (PMID 19716835)
- Glutathione inhibits the reaction [rubimaillin results in decreased expression of CCNA2 protein] (PMID 35007525)
- Glutathione inhibits the reaction [rubimaillin results in decreased expression of CDK2 protein] (PMID 35007525)
- Glutathione inhibits the reaction [rubimaillin results in increased phosphorylation of H2AX protein] (PMID 35007525)
- benzyloxycarbonyl-leucyl-glutamyl-histidyl-aspartic acid fluoromethyl ketone inhibits the reaction [rubimaillin results in increased degradation of PARP1 protein] (PMID 19716835)

Effects on cell and tissue processes:
- rubimaillin results in decreased cell population proliferation, in Hep G2 Cells (PMID 35007525)
- Acetylcysteine inhibits the reaction [rubimaillin results in decreased cellular metabolic process], in Hep G2 Cells (PMID 35007525)
- Glutathione inhibits the reaction [rubimaillin results in decreased cellular metabolic process], in Hep G2 Cells (PMID 35007525)
- rubimaillin results in decreased cellular metabolic process, in Hep G2 Cells (PMID 35007525)
- Glutathione inhibits the reaction [rubimaillin results in increased cellular response to DNA damage stimulus], in Hep G2 Cells (PMID 35007525)
- rubimaillin results in increased cellular response to DNA damage stimulus, in Hep G2 Cells (PMID 35007525)
- rubimaillin promotes the reaction [Doxorubicin results in increased cellular response to toxic substance], in Breast, Cell Line, Tumor (PMID 23466342)
- Glutathione inhibits the reaction [[rubimaillin affects mitotic cell cycle process] which results in increased mitotic S phase], in Hep G2 Cells (PMID 35007525)
- rubimaillin affects mitotic cell cycle process, in Hep G2 Cells (PMID 35007525)
- [rubimaillin affects mitotic cell cycle process] which results in increased mitotic S phase, in Hep G2 Cells (PMID 35007525)
- Glutathione inhibits the reaction [[rubimaillin affects reactive oxygen species metabolic process] which results in increased abundance of Reactive Oxygen Species], in Hep G2 Cells (PMID 35007525)
- rubimaillin affects reactive oxygen species metabolic process, in Hep G2 Cells (PMID 35007525)
- [rubimaillin affects reactive oxygen species metabolic process] which results in increased abundance of Reactive Oxygen Species, in Hep G2 Cells (PMID 35007525)
